Relations of Homo sapiens MFSD1 in Comparative Toxicogenomics Database, through Pathway Commons
Pathway Commons computed the links between genes from records about chemicals. Many just mean that two genes share a chemical or a treatment in the cited papers.

MFSD1 has its expression controlled by NOG [PMID 27188386].
MFSD1 is affected by CGP 52608 [PMID 28238834]; Resveratrol [PMID 23557933]; aflatoxin B1 [PMID 28458013]; all-trans-retinoic acid [PMID 23724009, 33167477]; atrazine [PMID 22378314]; benzo[a]pyrene [PMID 27901495]; carbamazepine [PMID 25979313]; cyclosporin A [PMID 25562108]; dorsomorphin [PMID 27188386]; doxorubicin [PMID 29803840]; formaldehyde [PMID 23649840]; menadione [PMID 20044591]; methyl methanesulfonate [PMID 23649840]; methylmercury chloride [PMID 28001369]; sodium dichromate [PMID 17685462]; valproic acid [PMID 19101580, 23179753, 24383497, 25192806, 25979313, 26272509 and 3 more].
MFSD1 is in a complex with RORA.